rpl27 (ZFIN:ZDB-GENE-030131-4343)
GO-CAM causal activity model. Organism: Danio rerio.

Annotated activities:
- rpl27 acts causally upstream of or within erythrocyte differentiation [mutant phenotype: PMID 25424902]